PLN mutation
KEGG variant 5350v1, Homo sapiens
Type: Loss of function
Gene: PLN  phospholamban

Variations
* mutations; OmimVar: 172405

Networks
* Calcium signaling (nt06528)

Diseases
* Dilated cardiomyopathy (H00294)

References
* Haghighi K et al. Human phospholamban null results in lethal dilated cardiomyopathy revealing a critical difference between mouse and human. J Clin Invest 111:869-76 (2003) PMID:12639993
